Relations of Homo sapiens PCYOX1 in HumanCyc, through Pathway Commons
Pathway Commons derived these pairs by rule from the database's reactions. Any PMIDs belong to those reactions, and may not test the pair.

PCYOX1 catalyses a step that precedes the step catalysed by CARS1; CARS2; CAT [PMID 10666617, 12872997]; CBS [PMID 19531479]; CDO1 [PMID 17135237]; CISD1 [PMID 36194135]; CTH [PMID 19261609, 23600844]; EPX; GCLC [PMID 9675072]; GCLM [PMID 9675072]; GOT1 [PMID 7113743]; GPX1 [PMID 5549561, 8204670]; GPX2 [PMID 8428933]; GPX3 [PMID 3619451, 3668526]; GPX5; GPX6; GPX7 [PMID 22157330]; GPX8; LPO; MOCOS; NFS1 [PMID 18650437]; PPCS [PMID 11923312]; PRDX1; PRDX2; PXDN.
PCYOX1 catalyses a step that precedes the step catalysed by PXDNL; TPO.
PCYOX1 controls consumption of S-[(2E,6E)-farnesyl]-L-cysteine zwitterion; S-prenyl-L-cysteine zwitterion.
PCYOX1 controls production of (2-trans,6-trans)-farnesal; 3-methylbut-2-enal; L-cysteine zwitterion; hydrogen peroxide.